NEFL: pathway-derived functional interactions
Reactome functional interaction network. Organism: Homo sapiens.

NEFL acts on [catalysis] HRAS, KRAS, NRAS.
NEFL acts on and is acted on by [activation, catalysis] GRIA1, GRIA2.
NEFL acts on and is acted on by [activation] GRIA3, GRIA4.
NEFL is acted on by [catalysis] SRC.
NEFL is functionally linked, without direction, to [same complex, same reaction] CALM3.
NEFL is functionally linked, without direction, to [same complex, shared input] ACTN2, CAMK2A, CAMK2B, CAMK2D, CAMK2G, DLG1, DLG2, DLG3, DLG4, GRIN1, GRIN2A, GRIN2B, LRRC7, RASGRF1, RASGRF2.
NEFL is inhibited by (-) [inhibition] ERBB4, NRG1.